EC 2.1.1.B117: methylentetrahydrofolate-tRNA-(uracil1939-C5)-methyltransferase (FADH2-oxidizing) (BRENDA)

Lartigue, C.; Lebaudy, A.; Blanchard, A.; El Yacoubi, B.; Rose, S.; Grosjean, H.; Douthwaite, S. The flavoprotein Mcap0476 (RlmFO) catalyzes m5U1939 modification in Mycoplasma capricolum 23SrRNA (2014), Nucleic Acids Res., 42, 8073-8082.
Organisms: Mycoplasma capricolum, Mycoplasma capricolum ATCC 27343
Protein: trmFO1 (Q2SS13) [Mycoplasma capricolum, Mycoplasma capricolum ATCC 27343]
Substrates and products: 5,10-methylentetrahydrofolate + uracil1939 in 23S rRNA + FADH2 -> tetrahydrofolate + 5-methyluracil1939 in 23S rRNA + FAD [Mycoplasma capricolum, Mycoplasma capricolum ATCC 27343]; no substrates: tRNA [Mycoplasma capricolum, Mycoplasma capricolum ATCC 27343]
Names used: Mcap0476 [Mycoplasma capricolum]; TrmFO 1 [Mycoplasma capricolum]